Caption: A model of G protein-related high light, cold and ER stress in plants. (A) AtGPA1, labeled as Gα in the figure, is activated by high light or UVB stress in Arabidopsis. AtGPA1 induces a transient increase of [Ca2+] in cytosol and RBOH activation and the following NO-dependent ROS accumulation. The downstream stress response genes are subsequently up-regulated, which eventually cause the stress phenotype. (B) Cold stress response through G protein pathway. COLD1 interacts with AtGPA1 and elevates cytosolic [Ca2+] concentration at low temperature. The expression of stress-related TF DREB1A/C is upregulated, which leads to the up-regulation of stress responsive genes (Ma et al., ). (C) ER stress induces the expression of Gβγ-regulated Bip, IRE1, several bZIPs and UPR genes.
Paper: Genetic and Systematic Approaches Toward G Protein-Coupled Abiotic Stress Signaling in Plants. Ting-Ying Wu, et al. Front Plant Sci. 2018;9:1378. PMC6158310, Figure 4
Pathway figure: G protein-related high light, cold and ER stress in plants
